Oxidative Phosphorylation in Escherichia coli BL21(DE3)
Subsystem of iECD_1391, a genome-scale metabolic model of Escherichia coli BL21(DE3). It holds 50 reactions and 95 genes.

1. ATP synthase (four protons for one ATP) (periplasm), EC 3.6.3.14
   ADP [cytosol] + 4 H+ [periplasm] + Phosphate [cytosol] <=> ATP [cytosol] + H2O [cytosol] + 3 H+ [cytosol]
   Genes: ((atpF and atpE and atpB) and (atpC and atpD and atpG and atpA and atpH) and atpI) or ((atpF and atpE and atpB) and (atpC and atpD and atpG and atpA and atpH))

2. Gamma-butyrobetainyl-CoA: carnitine CoA transferase, EC 2.8.3.21
   Gamma-butyrobetainyl-CoA + L-Carnitine <=> L-Carnitinyl-CoA + Gamma-butyrobetaine  (cytosol)
   Genes: caiB

3. Carnitine-CoA racemase, EC 5.1.1
   L-Carnitinyl-CoA <=> D-carnitinyl-CoA  (cytosol)
   Genes: caiD

4. Crotonobetainyl-CoA: carnitine CoA transferase, EC 2.8.3.21
   L-Carnitine + Crotonobetainyl-CoA <=> L-Carnitinyl-CoA + Crotonobetaine  (cytosol)
   Genes: caiB

5. Carnityl-CoA dehydratse, EC 4.2.1.149
   L-Carnitinyl-CoA <=> Crotonobetainyl-CoA + H2O  (cytosol)
   Genes: caiD

6. Crotonobetaine-CoA Ligase
   ATP + Coenzyme A + Crotonobetaine => ADP + Crotonobetainyl-CoA + Phosphate  (cytosol)
   Genes: caiC

7. Carnitine-CoA Ligase
   ATP + Coenzyme A + L-Carnitine => ADP + L-Carnitinyl-CoA + Phosphate  (cytosol)
   Genes: caiC

8. D-Carnitine-CoA Ligase
   ATP + Coenzyme A + D-Carnitine => ADP + D-carnitinyl-CoA + Phosphate  (cytosol)
   Genes: caiC

9. Cytochrome oxidase bd (ubiquinol-8: 2 protons) (periplasm)
   2 H+ [cytosol] + 0.5 O2 [cytosol] + Ubiquinol-8 [cytosol] => H2O [cytosol] + 2 H+ [periplasm] + Ubiquinone-8 [cytosol]
   Genes: (appC and appB) or (cydA and cydB)

10. Cytochrome oxidase bo3 (ubiquinol-8: 4 protons) (periplasm)
   4 H+ [cytosol] + 0.5 O2 [cytosol] + Ubiquinol-8 [cytosol] => H2O [cytosol] + 4 H+ [periplasm] + Ubiquinone-8 [cytosol]
   Genes: cyoD and cyoC and cyoB and cyoA

11. Formate dehydrogenase (quinone-8) (periplasm)
   Formate [periplasm] + 2 H+ [cytosol] + Ubiquinone-8 [cytosol] => CO2 [periplasm] + H+ [periplasm] + Ubiquinol-8 [cytosol]
   Genes: (fdoI and fdoH and fdnG) or (fdnG and fdnH and fdnI)

12. Glycerol-3-phosphate dehydrogenase (ubiquinone-8)
   Glycerol 3-phosphate + Ubiquinone-8 => Dihydroxyacetone phosphate + Ubiquinol-8  (cytosol)
   Genes: (glpA and glpB and glpC) or glpD

13. Glucose dehydrogenase (ubiquinone-8 as acceptor) (periplasm)
   D-Glucose [periplasm] + H2O [periplasm] + Ubiquinone-8 [cytosol] => D-Gluconate [periplasm] + H+ [periplasm] + Ubiquinol-8 [cytosol]
   Genes: gcd or yliI

14. Hydrogenase (ubiquinone-8: 2 protons) (periplasm)
   Hydrogen [cytosol] + 2 H+ [cytosol] + Ubiquinone-8 [cytosol] => 2 H+ [periplasm] + Ubiquinol-8 [cytosol]
   Genes: (hyaA and hyaB and hyaC) or (hybC and hybB and hybA and hybO) or (hycG and hycF and hycE and hycD and hycC and hycB)

15. L-Lactate dehydrogenase (ubiquinone), EC 1.1.2.3
   L-Lactate + Ubiquinone-8 => Pyruvate + Ubiquinol-8  (cytosol)
   Genes: lldD or (ykgE and ykgF and ykgG)

16. Pyruvate oxidase
   H2O + Pyruvate + Ubiquinone-8 => Acetate + CO2 + Ubiquinol-8  (cytosol)
   Genes: poxB

17. D-lactate dehydrogenase
   D-Lactate + Ubiquinone-8 => Pyruvate + Ubiquinol-8  (cytosol)
   Genes: dld

18. NADH dehydrogenase (ubiquinone-8 & 3 protons) (periplasm), EC 1.6.5.3
   4 H+ [cytosol] + Nicotinamide adenine dinucleotide - reduced [cytosol] + Ubiquinone-8 [cytosol] => 3 H+ [periplasm] + Nicotinamide adenine dinucleotide [cytosol] + Ubiquinol-8 [cytosol]
   Genes: nuoN and nuoM and nuoL and nuoK and nuoJ and nuoI and nuoH and nuoG and nuoF and nuoE and nuoC and nuoB and nuoA

19. NADH dehydrogenase (ubiquinone-8 )
   H+ + Nicotinamide adenine dinucleotide - reduced + Ubiquinone-8 => Nicotinamide adenine dinucleotide + Ubiquinol-8  (cytosol)
   Genes: ndh

20. NADPH Quinone Reductase (Ubiquinone-8)
   H+ + Nicotinamide adenine dinucleotide phosphate - reduced + Ubiquinone-8 => Nicotinamide adenine dinucleotide phosphate + Ubiquinol-8  (cytosol)
   Genes: mdaB

21. NAD transhydrogenase, EC 1.6.1.3, 1.6.1.2, 1.6.1.1
   Nicotinamide adenine dinucleotide + Nicotinamide adenine dinucleotide phosphate - reduced => Nicotinamide adenine dinucleotide - reduced + Nicotinamide adenine dinucleotide phosphate  (cytosol)
   Genes: udhA or (pntB and pntA)

22. Nitrate reductase (Ubiquinol-8) (periplasm)
   2 H+ [cytosol] + Nitrate [cytosol] + Ubiquinol-8 [cytosol] => H2O [cytosol] + 2 H+ [periplasm] + Nitrite [cytosol] + Ubiquinone-8 [cytosol]
   Genes: (narV and narW and narY and narZ) or (narG and narH and narJ and narI)

23. Nitrite Reductase (NADH), EC 1.7.1.4, 1.7.1.15
   5 H+ + 3 Nicotinamide adenine dinucleotide - reduced + Nitrite => 2 H2O + 3 Nicotinamide adenine dinucleotide + Ammonium  (cytosol)
   Genes: nirB and nirD

24. Polyphosphate kinase
   ATP + Diphosphate <=> ADP + Inorganic triphosphate  (cytosol)
   Genes: ppk

25. Polyphosphate kinase
   ATP + Phosphate <=> ADP + Diphosphate  (cytosol)
   Genes: ppk

26. Quinol monooxygenase (Ubiquinol-8)
   2 O2 + Ubiquinol-8 => 2 H+ + 2 Superoxide anion + Ubiquinone-8  (cytosol)
   Genes: ygiN

27. NAD(P) transhydrogenase (periplasm), EC 1.6.1.1
   2 H+ [periplasm] + Nicotinamide adenine dinucleotide - reduced [cytosol] + Nicotinamide adenine dinucleotide phosphate [cytosol] => 2 H+ [cytosol] + Nicotinamide adenine dinucleotide [cytosol] + Nicotinamide adenine dinucleotide phosphate - reduced [cytosol]
   Genes: pntB and pntA

28. Succinate dehydrogenase (irreversible)
   Ubiquinone-8 + Succinate => Fumarate + Ubiquinol-8  (cytosol)
   Genes: sdhC and sdhD and sdhA and sdhB

29. Thioredoxin reductase (NADPH), EC 1.8.1.9, 1.6.4.5
   H+ + Nicotinamide adenine dinucleotide phosphate - reduced + Oxidized thioredoxin => Nicotinamide adenine dinucleotide phosphate + Reduced thioredoxin  (cytosol)
   Genes: (trxA and trxB) or (trxB and trxC)

30. Cytochrome oxidase bd (menaquinol-8: 2 protons) (periplasm)
   2 H+ [cytosol] + Menaquinol 8 [cytosol] + 0.5 O2 [cytosol] => H2O [cytosol] + 2 H+ [periplasm] + Menaquinone 8 [cytosol]
   Genes: appC and appB

31. Formate Dehydrogenase (menaquinone-8) (periplasm)
   Formate [periplasm] + 2 H+ [cytosol] + Menaquinone 8 [cytosol] => CO2 [periplasm] + H+ [periplasm] + Menaquinol 8 [cytosol]
   Genes: (fdnG and fdnH and fdnI) or (fdoI and fdoH and fdnG)

32. Dimethyl sulfoxide reductase (Menaquinol 8)
   Dimethyl sulfoxide + Menaquinol 8 => Dimethyl sulfide + H2O + Menaquinone 8  (cytosol)
   Genes: ynfE and ynfF and ynfG and ynfH

33. Glycerol-3-phosphate dehydrogenase (menaquinone-8)
   Glycerol 3-phosphate + Menaquinone 8 => Dihydroxyacetone phosphate + Menaquinol 8  (cytosol)
   Genes: glpA and glpB and glpC

34. Dimethyl sulfoxide reductase (Menaquinol 8) (periplasm)
   Dimethyl sulfoxide [periplasm] + Menaquinol 8 [cytosol] => Dimethyl sulfide [periplasm] + H2O [periplasm] + Menaquinone 8 [cytosol]
   Genes: torZ and torY

35. Hydrogenase (menaquinone8: 2 protons) (periplasm)
   Hydrogen [cytosol] + 2 H+ [cytosol] + Menaquinone 8 [cytosol] => 2 H+ [periplasm] + Menaquinol 8 [cytosol]
   Genes: (hyaA and hyaB and hyaC) or (hybC and hybB and hybA and hybO)

36. Nitrate reductase (Menaquinol-8) (periplasm)
   2 H+ [cytosol] + Menaquinol 8 [cytosol] + Nitrate [cytosol] => H2O [cytosol] + 2 H+ [periplasm] + Menaquinone 8 [cytosol] + Nitrite [cytosol]
   Genes: (narV and narW and narY and narZ) or (narG and narH and narJ and narI)

37. L-Lactate dehydrogenase (menaquinone), EC 1.1.2.3
   L-Lactate + Menaquinone 8 => Menaquinol 8 + Pyruvate  (cytosol)
   Genes: lldD or (ykgE and ykgF and ykgG)

38. Quinol monooxygenase (menaquinol 8)
   Menaquinol 8 + 2 O2 => 2 H+ + Menaquinone 8 + 2 Superoxide anion  (cytosol)
   Genes: ygiN

39. NADH dehydrogenase (menaquinone-8 & 0 protons)
   H+ + Menaquinone 8 + Nicotinamide adenine dinucleotide - reduced => Menaquinol 8 + Nicotinamide adenine dinucleotide  (cytosol)
   Genes: ndh

40. Trimethylamine N-oxide reductase (menaquinol 8)
   H+ + Menaquinol 8 + Trimethylamine N-oxide => H2O + Menaquinone 8 + Trimethylamine  (cytosol)
   Genes: ynfE and ynfF and ynfG and ynfH

41. NADH dehydrogenase (menaquinone-8 & 3 protons) (periplasm), EC 1.6.5.3
   4 H+ [cytosol] + Menaquinone 8 [cytosol] + Nicotinamide adenine dinucleotide - reduced [cytosol] => 3 H+ [periplasm] + Menaquinol 8 [cytosol] + Nicotinamide adenine dinucleotide [cytosol]
   Genes: nuoN and nuoM and nuoL and nuoK and nuoJ and nuoI and nuoH and nuoG and nuoF and nuoE and nuoC and nuoB and nuoA

42. Trimethylamine N-oxide reductase (menaquinol 8) (periplasm)
   H+ [periplasm] + Menaquinol 8 [cytosol] + Trimethylamine N-oxide [periplasm] => H2O [periplasm] + Menaquinone 8 [cytosol] + Trimethylamine [periplasm]
   Genes: (torC and torA) or (torZ and torY)

43. NADPH Quinone Reductase (Menaquinone-8)
   H+ + Menaquinone 8 + Nicotinamide adenine dinucleotide phosphate - reduced => Menaquinol 8 + Nicotinamide adenine dinucleotide phosphate  (cytosol)
   Genes: mdaB

44. Dimethyl sulfoxide reductase (Demethylmenaquinol 8) (periplasm)
   2-Demethylmenaquinol 8 [cytosol] + Dimethyl sulfoxide [periplasm] => 2-Demethylmenaquinone 8 [cytosol] + Dimethyl sulfide [periplasm] + H2O [periplasm]
   Genes: torZ and torY

45. Glycerol-3-phosphate dehydrogenase (demethylmenaquinone-8), EC 1.1.99.5
   2-Demethylmenaquinone 8 + Glycerol 3-phosphate => 2-Demethylmenaquinol 8 + Dihydroxyacetone phosphate  (cytosol)
   Genes: glpA and glpB and glpC

46. Trimethylamine N-oxide reductase (demethylmenaquinol 8) (periplasm)
   2-Demethylmenaquinol 8 [cytosol] + H+ [periplasm] + Trimethylamine N-oxide [periplasm] => 2-Demethylmenaquinone 8 [cytosol] + H2O [periplasm] + Trimethylamine [periplasm]
   Genes: (torC and torA) or (torZ and torY)

47. Hydrogenase (Demethylmenaquinone-8: 2 protons) (periplasm), EC 1.18.99.1
   2-Demethylmenaquinone 8 [cytosol] + Hydrogen [cytosol] + 2 H+ [cytosol] => 2-Demethylmenaquinol 8 [cytosol] + 2 H+ [periplasm]
   Genes: (hyaA and hyaB and hyaC) or (hybC and hybB and hybA and hybO)

48. NADH dehydrogenase (demethylmenaquinone-8 & 3 protons) (periplasm), EC 1.6.5.3
   2-Demethylmenaquinone 8 [cytosol] + 4 H+ [cytosol] + Nicotinamide adenine dinucleotide - reduced [cytosol] => 2-Demethylmenaquinol 8 [cytosol] + 3 H+ [periplasm] + Nicotinamide adenine dinucleotide [cytosol]
   Genes: nuoN and nuoM and nuoL and nuoK and nuoJ and nuoI and nuoH and nuoG and nuoF and nuoE and nuoC and nuoB and nuoA

49. NADH dehydrogenase (demethylmenaquinone-8 & 0 protons)
   2-Demethylmenaquinone 8 + H+ + Nicotinamide adenine dinucleotide - reduced => 2-Demethylmenaquinol 8 + Nicotinamide adenine dinucleotide  (cytosol)
   Genes: ndh

50. NADPH Quinone Reductase (2-Demethylmenaquinone-8)
   2-Demethylmenaquinone 8 + H+ + Nicotinamide adenine dinucleotide phosphate - reduced => 2-Demethylmenaquinol 8 + Nicotinamide adenine dinucleotide phosphate  (cytosol)
   Genes: mdaB

Genes: atpF, atpE, atpB, atpC, atpD, atpG, atpA, atpH, atpI, caiB, caiC, caiD, appC, appB, cydA, cydB, cyoD, cyoC, cyoB, cyoA, ynfE, ynfF, ynfG, ynfH, torZ, torY, fdoI, fdoH, fdnG, fdnH, fdnI, glpA, glpB, glpC, glpD, gcd, yliI, hyaA, hyaB, hyaC, hybC, hybB, hybA, hybO, hycG, hycF, hycE, hycD, hycC, hycB, lldD, ykgE, ykgF, ykgG, dld, ndh, nuoN, nuoM, nuoL, nuoK, nuoJ, nuoI, nuoH, nuoG, nuoF, nuoE, nuoC, nuoB, nuoA, mdaB, udhA, pntB, pntA, narV, narW, narY, narZ, narG, narH, narJ, narI, nirB, nirD, ppk, poxB, ygiN, sdhC, sdhD, sdhA, sdhB, torC, torA, trxA, trxB, trxC